2-amino-3-(4-((5-amino-2-phenylbenzo(d)oxazol-7-yl)methoxy)-3,5-dichlorophenyl)propanoic acid
organism not stated, Comparative Toxicogenomics Database, MeSH C548172

2-amino-3-(4-((5-amino-2-phenylbenzo(d)oxazol-7-yl)methoxy)-3,5-dichlorophenyl)propanoic acid results in decreased activity of protein:
- SLC7A5 (PMID 24038088)
